Target: mPGES1
Class: enzyme
Family: Prostaglandin synthases
Genes: human PTGES; mouse Ptges; rat Ptges

Ligands:
1. AGU654 (inhibitor, inhibition; pIC50 8.5; human; PMID 39622054)
2. LY3023703 (inhibitor, inhibition; pIC50 9.0; human; PMID 25260492)
3. MF63 (inhibitor, inhibition, selective; pIC50 8.9; human; PMID 18524979)
4. compound 30 [PMID: 15953724] (inhibitor, inhibition, selective; pIC50 8.5; human; PMID 15953724)
5. compound 39 [PMID: 23623673] (inhibitor, inhibition, selective; pIC50 8.4; human; PMID 23623673)
6. compound 44 [PMID: 19748780] (inhibitor, inhibition; pIC50 9.0; human; PMID 19748780)
7. compound III [PMID: 24045148] (inhibitor, inhibition; pIC50 6.1; rat; PMID 24045148)
8. compound III [PMID: 24045148] (inhibitor, inhibition, selective; pIC50 7.1; human; PMID 24045148)
9. compound III [PMID: 24045148] (inhibitor, inhibition; pIC50 6.0; rat)
10. compound III [PMID: 24045148] (inhibitor, inhibition; pIC50 6.7; human)
11. crisdesalazine (inhibitor, inhibition; pIC50 6.6; human; PMID 22537108)
12. friluglanstat (inhibitor, inhibition; pIC50 8.2; human)
13. friluglanstat (inhibitor, inhibition; pIC50 7.9; human)
14. vipoglanstat (inhibitor, inhibition; pIC50 8.7; human)
15. zaloglanstat (inhibitor, inhibition; pIC50 7.3; human)